# lysosomes
Organism: Homo sapiens
Source: LOCATE, location

Members (204):
1. ABCA2, ABCA5, ABCB9, ABCC1, ACP2, ACP5, ACRV1, AGA, ALOX15B, ANKRD27, AOAH, APOA5, APP, AQP4, ARSA, ARSB, ARSD, ASAH1, ATP5F1B, ATP6V0C, ATP6V1A, ATP6V1B2, ATP6V1E1, ATP6V1G1, ATRAID, BACE1, BHMT2, BID, BRI3, C1GALT1, CAMLG, CANX, CD14, CD1E, CD209, CD3G, CD63, CD68, CHMP4A, CLCN7, CLN3, CST7, CTBS, CTNS, CTSA, CTSB, CTSC, CTSD, CTSF, CTSG
2. CTSH, CTSK, CTSL, CTSO, CTSS, CTSV, CTSZ, CYB5A, CYBA, CYTH1, CYTH2, DAPK2, DCTN2, DIABLO, DNASE2, DPP7, DYNC1H1, EDNRB, ENTPD4, ENTPD7, FAM193A, FKBP2, FLOT1, FLOT2, FN1, FUCA2, GAA, GALC, GBA1, GGH, GLA, GLB1, GM2A, GNS, GPR143, GUSB, HASPIN, HAX1, HCK, HEXA, HEXB, HLA-DMA, HLA-DOA, HLA-DOB, HPSE, HS2ST1, HYAL2, IAPP, IDS, IDUA
3. IFI27, IFI30, IFITM3, IPO4, ITM2C, KIF1B, KTN1, LAMP1, LAMP2, LAMTOR2, LAPTM4B, LAT, LGMN, LIPA, LMAN2, LYST, LYZL2, MAN2B1, MANBA, MAST3, MBTPS1, MCOLN1, MGST1, MMD, MON1B, MTARC2, NAAA, NAGA, NAGLU, NAPA, NDST1, NEU1, NEU4, NIPSNAP1, NPC1, NPC2, OCRL, PAQR8, PARM1, PEBP4, PGRMC1, PIK3R2, PLA2G15, PLEKHF2, PPT1, PRCP, PRDX5, PRDX6, PRTN3, PSAP
4. PSAPL1, RAB2A, RAB7B, RAC1, RAMP2, RAMP3, RAP1A, REN, RILP, RNF115, SCARB2, SCP2, SELE, SERPINA1, SLC11A1, SLC11A2, SLC17A5, SLC2A11, SLC31A2, SLC35G2, SLC36A1, SLC39A8, SMPD1, SNX16, SPACA1, SPESP1, SPNS1, SPPL2B, SPRY2, ST13P4, STX7, SYT2, SYT7, TIAL1, TM9SF1, TM9SF2, TMEM192, TMEM9, TNFSF10, TOLLIP, TPP1, TRIM14, TRIM23, VAMP7, VMA21, VPS11, VPS16, VPS18, VPS33A, VPS35
5. VPS39, VTI1B, WDR48, ZNRF2